Increased, Clearance of thyroxine from serum
Key event 961, AOP-Wiki

Level of organisation: Tissue
Organ: liver
Component: process metabolic process (GO:0008152), object thyroxine (CHEBI:30660), action increased
Upstream events: Induction, Upregulation of glucuronyltransferase activity; Increased, Free serum thyroxine (T4); Increased, Hepatic thyroid hormone uptake/transport
Downstream events: Thyroxine (T4) in serum, Decreased
Taxa (evidence): African clawed frog, Rattus sp., mouse

Part of:
- Upregulation of Thyroid Hormone Catabolism via Activation of Hepatic Nuclear Receptors, and Subsequent Adverse Neurodevelopmental Outcomes in Mammals (AOP 8, as key event)
- Interference with thyroid serum binding protein transthyretin and subsequent adverse human neurodevelopmental toxicity (AOP 152, as key event)
- Enhanced hepatic clearance of thyroid hormones leading to thyroid follicular cell adenomas and carcinomas in the rat and mouse (AOP 162, as key event)
- Hepatic nuclear receptor activation leading to altered amphibian metamorphosis (AOP 194, as key event)
- Competitive binding to thyroid hormone carrier protein transthyretin (TTR) leading to altered amphibian metamorphosis (AOP 366, as key event)
- Competitive binding to thyroid hormone carrier protein thyroid binding globulin (TBG) leading to altered amphibian metamorphosis (AOP 367, as key event)
- AhR activation in the liver leading to Subsequent Adverse Neurodevelopmental Outcomes in Mammals (AOP 458, as key event)

How it works:
Thyroxin (T4) and T3 are metabolized and cleared from tissues in a number of ways: inner ring or outer ring deiodination via specific enzymes, conjugation (glucuronidation or sulfation), oxidative deamination and ether-linked cleavage (Zoeller et al 2007).
Deiodination:
There are three types of deiodinase enzymes. D1 and D2 convert T4 to T3 by removing an iodine atom from the outer ring while D3 removes an iodine atom from the inner ring, converting T4 to reverse T3. Differential expression of these enzymes during brain development are critical to the functionality of thyroid hormone in different areas of the fetal brain.
Much of the T4 is carried to the liver, where it is transported across the cellular membrane, converted into T3 via deiodination as mediated by deiodinase enzymes, and it is this T3 that triggers the TH receptors found in the nucleus. Roughly 80% of the T3 needed is produced via outer-ring deiodination of T4, which "activates" T4 to T3 (as opposed to inner-ring deiodination, which "degrades" T4 to reverse T3 which is eliminated). About 30% of the T4 produced daily (~ 130 nmol) is converted to roughly 40 nmol of T3 (Visser 2012) via enzyme D1 (liver, kidney) while conversion to rT3 accounts for roughly 40% of T4 turnover and is mediated via enzyme D3 (brain, placenta, fetus).
Conjugation:
Glucuronidation and sulfation of T4 accounts for the rest of the metabolized T4 and leads to rapid elimination through bile. It is thought that 20% of daily T4 production is eliminated through biliary excretion of glucuronide conjugates. Glucuronidation is carried out by UDP-glucuronoyltransferase (UGT) enzymes (Hood and Klaassen 2000a, 2000b) and appears to be more important in murine species than in man (Henneman and Visser 1997) and sulfation of T4 is done largely through an initial inner ring deiodination step (via D3). Circulating levels of THs in serum can be affected by compounds that induce the activity of UDP-UGT enzymes.
Uptake into the liver involves "high affinity, low capacity" and "low affinity, high capacity" processes with Km values in the nano- to micro-molar range (as opposed to the free T3 and T4 concentrations, which are in the picomolar range) (Henneman et al 2001 from Visser 2010). Both MCT8 and MCT 10 can transport THs; however, MCT8 is expressed in human liver where MCT10 is not and MCT8 display higher efficacy of cellular uptake and efflux relative to T3 (Ref 12 in Visser 2010).
Data in animals for PCBs
Previous reports have been made showing serum TH decreases in rats and mice in response to PCBs, PCB congeners and TCDD and these decreases have been thought to be driven by UDP-UGT (particularly 1A1 and 1A6)(Barter and Klaassen 1994, Schuur et al 1997, Van Birgelen et al 1995, Visser 1996)
Hallgren et al 2001, Hallgren and Darnerud 2002 showed that both T4 and T3 are significantly decreased following exposure to PCB mixtures or individual congeners.
Kato et al 2003 (and Kato et al 2002) showed for the first time that a commercial PCB mixture (Kanechlor-500, KC500) decreased serum TH without an increase in glucuronidation of T4. Male Wistar rats and ddy mice were given a single ip injection of 100 mg/kg and 4 days later, organ weights were measured and microsomal enzymes measured. Significant increases were noted for both endpoints in both species; however, treatment with PCBs led to significant increases in UDP-UGT activity in rats but not mice. Gene expression of UDP-UGTs was also examined and, again, rats (but not mice) displayed time-dependent increases in levels of UGT1A1 and UGT1A6 following treatment with PCBs. This agrees with past reports showing that clofibrate, phenobarbital, pregnenolone-16-alpha-carbonitrile and beta-naphthoflavone decrease serum TH and increase hepatic UDP-UGT activity in rats but not mice (Viollon-Abadie et al 1999).
This implies that mice may reduce serum TH through a mechanism that does not involve increased glucuronidation, but may involve a TTR-associated pathway (as hydroxylated metabolites of PCBs have been displayed high affinity for TTR in in vitro studies). Kanechlor-500 does not display any appreciable amount of outer ring deiodination activity (which would convert serum T4 to T3) and treatment with the mixture did not significantly change TSH levels (indicating there is no induction of the thyroid feedback loop from the measured decreases in serum TH).
Kato et al 2004 performed the same experiment next with Wistar and Gunn rats, the latter species being a Wistar mutant strain that lacks UGT1A isoforms. Both species showed serum T4 (free and total) decrease after single injection of either KC500 or pentaCB and only Wistar rats showed an associated increase in UDP-UGT activity. Significant decrease in type I deiodinase was observed in both rats in addition to detection of hydroxylated PCB metabolites bound to TTR. Gunn rats treated with clofibrate also showed decreased serum T4 without an increase in UDP-UGT activity (Visser et al 1993). These results imply that decreases of serum TH by PCB or pentaCB were managed by formation of OH-PCB metabolites that were then transported by TTR. This is supported by the fact that the main metabolite found in KC500-treated rats was 4-OH-2,3,3’,4’,5-pentachlorobiphenyl, which displays a binding affinity towards TTR that exceeds that of T4 by more than 3-fold (Meerts et al 2002). In fact, the dihydrohxylated PCBs show several fold higher affinity than the monohydroxylated PCBs (Lans et al 1993). It should be noted that an increase in sulfation via SULT enzymes may also offer an esxplanation for the observed results.
Kato et al 2007 treated Wistar and Gunn rats with KC500 at a lower dose (10 mg/kg) once daily for 10 days, noting decrease in total and free serum T4 as well as the differential UDP-UGT response across the different strains. Clearance of [125I]T4 from serum was higher in both species treated with KC500 and accumulation in several tissues, particularly the liver, was observed. These data imply that reduction of serum TH from exposure to KC500 would be mediated through accumulation in the tissues and not through an increase in glucuronidation. In addition, competitive inhibition by PCB or its metabolites with serum transport proteins (like TTR) could also decrease serum T4 by inducing a change in tissue distribution, especially the liver where more than 40% of[125I]T4 accumulated following treatment.
Kato et al 2009 treated C57BL/6 and DBA/2 mice with the heptaCB metabolite 4-OH-CB187, decreasing free and total serum T4 with no observed UDP-UGT activity or effect on TSH. A number of OH-PCBs have been identified in human serum, including 4-OH-CB107, 3-OH-CB153, 4-OH-CB146, 3’-OH-CB138 and 4-OH-CB187 (which specifically has a 5-fold higher affinity for TTR relative to T4)(Hovander et al 2002). Levels of [125I]T4-TTR were decreased with accompanying increases in binding to TBG and albumin in both strains of mice. Finally, T4 levels increased in tissues, particularly the liver and kidney. Decreases in total and free serum T4 mediated by 4-OH-CB187 were observed in wild-type and TTR-heterozygous mice but not in TTR-deficient mice, with heterozygous mice displaying a smaller decrease in T4 relative to TTR-deficient mice. In both strains of mice, treatment with 4-OH-CB187 promoted clearance of [125I]T4 from serum relative to controls and serum pharmacokinetic data were estimated, along with tissue-to-serum (Kp value) concentration ratios and [125I]T4 tissue distribution levels. These data imply that 4-OH-CB187 inhibits formation of the [125I]T4-TTR complex, which may lead to a change in tissue distribution, with accumulation in the liver and kidney mainly.
Kato et al 2012 treated C57BL/6 (wild type) and TTR-null mice with single ip injections of pentaCB at 112 mg/kg, noting significant decreases in total serum T4 and T4-TTR complex and measuring [125I]T4 clearance from serum and accumulation in tissues. Treatment with pentaCB resulted in decrease of [125I]T4-TTR and increase in [125I]T4-albumin and [125I]T4-TBG complexes in wild type mice, but not in TTR-deficient mice, although liver accumulation was noted in both strains independent of UDP-UGT activity. These data imply that penta-CB mediated increases in T4 liver concentration occurs mainly through inhibition of efflux of T4 and/or promotion on influx of T4 into hepatic cells (which is a receptor mediated process independent of TTR transport at the liver).
Kato et al 2013 treated C57BL/6 and DBA/2 mice with 50 mg/kg CB118 (pentaCB) in a single ip injection for 5 days, noting decreased serum T4 in both strains and decrease in TSH for the DBA/2 mice but not C57BL/6. CB118-mediated changes in [125I]T4 complexes with TBG, albumin and TTR were only observed in C57BL/6 mice (and not DBA/2), despite [125I]T4 accumulation in the liver of both strains. It is thought that the strain differences are dependent on differences in induction of CYP1A enzymes responsible for the hydroxylation of PCBs (creating metabolites that display far greater affinity for TTR than the natural T4 ligand).
Martin and Klaassen 2010 treated male Sprague Dawley rats with Aroclors 1242 and 1254; PCBs 95, 99, 118, 126 or TCDD at 4 doses via gavage daily for 7 days, then measured serum TH via radioimmunoassay and induction of hepatic Cyp1a and Cyp2b. This study was the first to examine all three classes of PCB congeners: TCDD-type (no chlorine substitutions in ortho position, high affinity for arylhydrocarbon receptor, induce Cyp1a, PCBs 77 and 126), PB-type (at least 2 ortho substitutions, low affinity for AhR, induce Cyp2b, PCBs 28, 95, 99, 101 and 153) or mixed type (1 ortho substitution, low affinity for AhR, induce both Cyp1a and Cyp2b, Aroclors and PCB 118). This study showed that PB-type and mixed type PCB congeners are more effective than TCDD type in reducing serum T4, with Aroclor 1254 (mixed) and PCBs 99 (PB) and 118 (mixed) producing the greatest reduction in serum T4 (as well as T3). Serum TSH was not affected by any compound. Total and free serum T4 was decreased by all treatments in a dose-dependent manner; however marked reduction were noted following treatment with Aroclor 1254, PCB 99 and PCB 118. PCB 118 and 126 caused significant increase in Cyp1a activity while Aroclor 1254 and PCBs 99 and 118 significantly induced Cyp2b. Thus, it appears TCDD type congeners induce CYP1A2 (EROD) activity and UGT-UDP activity in the liver (associated wth binding at AhR) while PB type congeners induce CYP1B2 (PROD) activity and do not induce UGT-UDPs in the liver (associated with increased tissue uptake).
The PB type congeners may induce Oatp1a4 activity to increase clearance from plasma and enhance tissue uptake. Guo et al 2002 reported increase of Oatp1a4 following treatment with PCB 99 (and a decrease following treatment with PCB 126, a TCDD type congener). There are also reports of PB type congeners that accumulate in the liver with little to no increase in glucuronidation or biliary excretion and no changes in serum binding proteins, such as PCB 153, which implies a possible induction of OATP hepatic cellular transport proteins (Kato et al 2011).
Martin et al 2012 treated male Wistar rats with Aroclors 1242 and 1254, PCBs 95, 99, 118 and 126 and TCDD via gavage one per day for 7 days, followed 24 hours later with injection of [125I]T4 and collection of urine, blood, bile and urine. No treatments increased urinary excretion of [125I]T4, but serum T4 was reduced in all treatments and biliary excretion increased following treatment of Aroclor 1254, PCBs 118 and 126, and TCDD as measured by induction of UDP-UGT activity in the liver. PCBs 95 and 99 (PB type congeners) did not induce UGT-UDP activity despite very large and rapid decrease of serum [125I]T4 by PCB 99. These data imply that increased tissue uptake (perhaps through increased TH transport across cell membranes) is another mechanism by which serum T4 can be reduced.
Kato et al 2013 showed that PCB 118 (mixed type) mediated changes in tissue distribution and transport proteins in C57BL/6 mice, but not DBA/2 mice. Kato et al 2012 showed the same with synthesized 2,2’,4,5,5’-pentaCB (PCB 101, PB type). Kato et al 2014 showed that PCB 77 (TCDD type) mediated changes in tissue distribution and transport proteins in DBA/2 mice, but not C57BL/6 mice.
Erratico et al 2012 used pooled and single-donor human liver microsomes, human recombinant cytochrome P450 (CYP) enzymes and CYP-specific antibodies to evaluate the oxidative metabolism of BDE-99. Ten (10) hydroxylated metabolites were produced by human microsomes and identified via HPLC-MS/MS and rates of formation were determined, including several that are much more potent than the natural ligand. All ten were found to be catalyzed solely by CYP2B6. Previous studies had also shown formation of hydroxylated metabolites of BDE-99 by human hepatic preparations (Lupton et al 2009, 2010; Stapleton et al 2009); however, fewer OH-PBDEs and additional CYP enzymes were found in similar work done with rat microsomes (Erratico et al 2011).
Feo et al 2013 incubated BDE-47 and recombinant CYPs, measuring the metabolites via GC-MS/MS, as well as specific kinetic studies with BDE-47, CYP2B6 and pooled human liver microsomes. Six (6) OH-PBDEs were found to be catalyzed by CYP2B6 and additional metabolites were identified upon GC-MS/MS (including the novel finding of dihydroxylated metabolites) and these metabolites have been previously found in human serum (Athanasiadou et al 2008; Qui et al 2009). The kinetic studies showed that hydroxylation can occur at low concentrations and that CYPT2B6 has high affinity for BDE-47. CYP2C19 and CYP3A4 were also suggested to play minor roles in the formation of OH-PBDEs.

How it is measured or detected:
Methods that have been previously reviewed and approved by a recognized authority should be included in the Overview section above. All other methods, including those well established in the published literature, should be described here. Consider the following criteria when describing each method: 1. Is the assay fit for purpose? 2. Is the assay directly or indirectly (i.e. a surrogate) related to a key event relevant to the final adverse effect in question? 3. Is the assay repeatable? 4. Is the assay reproducible?
Thyroid hormone uptake into human tissues has been measured by analyzing the rate of disappearance of radiolabeled TH from plasma into rapidly and slowly equilibrating tissue compartments (Visser 2010).
Measuring the rate of T4 glucuronidation and sulfation as well as biliary excretion informs the mechanism of action of thyroid system modulation. Studies involving knock/out mice and thyroidectomized rats also inform this mechanism.
Total T4 is most often measured using human serum based diagnostic kits, but free T4 (and T3) is only directly measured through equilibrium dialysis and ultrafiltration (Midgley 2001). Large volumes of serum must be used due to the very low concentrations of free T4 normally found (0.1% of total T4), which requires pooling of samples taken from fetus or pup. Some researchers have tried to “micronize” this process through combining RIA to measure total TH and dialysis to estimate the free fraction (Zoeller et al 2007). Extracted materials can also be quantified by HPLC. The reference range for free T4 is 9.8 to 18.8 pM/L (Dirinck et al 2016).
T3 is found in similar plasma concentrations to T4 (i.e. 5-10 pM) with < 0.4% being in the unbound state. Measuring free serum T3 is labor intensive and requires equipment not available in many clinical reference laboratories and thus ultrafiltration is often used (Abdalla and Bianco 2014). Immunoassays and MS/MS are also used.
Measuring displacement of T4 from serum transport proteins is done mainly via one of three in vitro methods: radioligand binding assay, plasmon resonance-based biosensor, or fluorescence displacement.
Radioligand binding assays, using [125I]-T4 as a label, were developed to demonstrate affinity for xenobiotics to human or rat TTR and TBG (Brouwer and van den Berg 1986, Lans et al 1994). The most commonly used method was first published by Somack et al 1982 and adapted by Hamers et al 2006, Lans et al 1993 and Ucan-Marin et al 2010. Similar assays have been developed using [125I]-T3 as a label for affinity to chicken and bullfrog TTR (Yamauchi et al 2003). Radioligand methods suffer from having to use heavily regulated isotopes and lower throughput to provide free T4 measurements (due to the extra wash/separation procedure needed). The most well-known protocol uses TTR purified from human serum (which may not be as stable as recombinant) and performed in a pure aqueous solution, which may not be as stable for lipophilic compounds (Chauhan et al 2000 is an example using PCBs).
Purkey et al 2001 published a binding assay using polyclonal TTR antibodies covalently bound to sepharose resin which is then mixed with plasma pre-treated with compound of interest, washed and analyzed via HPLC.
Marchesini et al 2006 reported on the development of two surface plasmon resonance(SPR)-based biosensor assays using recombinant TTR and TBG, validated with known thyroid disruptors and structurally related compounds including halogenated phenols, polychlorinated biphenyls, bisphenols and a hydroxylated PCB metabolite (4-OH-CB 14). TH is covalently bound to a gold-layered chip and a mixture of the compound of interest and transport protein are injected in a flow cell passing over the bound TH. The authors found that these biosensor methods were more sensitive (IC50 of 8.6 ± 0.7 nM for rTTR), easier to perform and more rapid that radioligand binding assays and immunoprecipitation-HPLC.
Marchesini et al 2008 applied their biosensor-based screen to 62 chemicals of public health concern and found that hydroxylated metabolites of PCBs (particularly para-hydroxylated ones) and PBDEs (BDEs 47, 49 and 99) displayed the most potent binding to TBG and TTR, confirming many other previous studies. The authors conclude their optimized assays are suitable for high-throughput screening for potential thyroid disruption.
Cao et al 2010, Cao et al 2011 and Ren and Guo 2012 developed the FLU-TTR, based on a protein-binding fluorescent probe (ANSA, or 8-anilo-1-naphthalenesulfonic acid ammonium salt) that becomes highly fluorescent after binding to T4. When the compound of interest is introduced and displaces the ANSA-thyroxine probe, this fluorescence is reduced. This allows generation of binding constant (K) data as opposed to past efforts that generated IC50 values. Cao et al 2011 developed a fluorescent microtiter method for pTTR and TBG tested with bisphenol A.
Montano et al 2012 developed a competitive T4-TTR fluorescence displacement assay in a 96-well format, modified from the original method (Nilsson and Petersen 1975) and using a new selective method to extract hydroxylated metabolites while reducing fatty acid interference (modified from Hovander et al 2000).
Aqai et al 2012 described a rapid and isotope-free (13C6-T4) screening of thyroid transport protein ligands, using a competitive binding assay for rTTR using fast ultrahigh performance LC-electrospray ionization triple-quadrupole MS. The method involves the use of immunomagnetic beads followed by screening with flow cytometry and UPLC-MS. The high-throughput screening mode is capable of detecting T4 in water at the part-per-trillion level and in the part-per-billion level in urine.
Relevant Phase II enzymes that are responsible for TH metabolism include UGT1A1, UGT1A6 and SULT2A1 while relevant cellular import/export transport proteins include MCT8, OATP1A4 and MRP2. All contribute towards systemic clearance of TH and conjugates from serum whether increasing biliary excretion or moving TH into tissues and across the placenta and BBB. Enzyme induction can only be measured via in vitro cell-based assays and since these enzymes are all controlled by specific nuclear receptors, assays targeting these receptors might act as surrogate measurement (Murk et al 2013). Several methods measuring expression of UGT or SULT mRNA have been published; however, there have been limited efforts to develop higher-throughput methods. The EPA ToxCast Phase I efforts used quantitative nuclease protection assays (qNPA) to screen several hundred chemicals for UGT1A1 and SULT2A1 (Rotroff et al 2010, Sinz et al 2006).

References:
Abdalla, S.M. and A.C. Bianco. (2014) Defending plasma T3 is a biological priority. Clin. Endocrinol. (Oxf) 81(5): 633-641.
Alshehri, B., D’Souza, D. G., Lee, J. Y., Petratos, S., & Richardson, S. J. (2015). The Diversity of Mechanisms Influenced by Transthyretin in Neurobiology: Development, Disease and Endocrine Disruption. Journal of Neuroendocrinology, 27(5), 303–323. http://doi.org/10.1111/jne.12271
Andrea, T.A., R.R. Cavalieri, I.D. Goldfine and E.C. Jorgensen (1980) Binding of thyroid hormones and analogues to the human plasma protein prealbumin. Biochemistry 19(1): 55-63.
Aqai, P., C. Fryganas, M. Mizuguchi, W. Haasnoot and M.W. Nielen. (2012) Triple bioaffinity mass spectrometry concept for thyroid transporter ligands. Anal. Chem. 84(15): 6488-6493.
Athanasiadou, M., S.N. Cuadra, G. Marsh, A> Bergman, and K. Jakobsson. (2008) Polybrominated diphenyl ethers (PBDEs) and bioaccumulative hydroxylated PBDE metabolites in young humans from Managua, Nicaragua. Environ. Health Perspect. 116(3): 400-408.
Barter, R.A. and C.D. Klaassen. (1994) Reduction of thyroid hormone levels and alteration of thyroid function by four representative UDP-glucuronosyltransferase inducers in rats. Toxicol. Appl. Pharmacol. 128(1): 9-17.
Blake, C.C., J.M. Burridge and S.J. Oatley. (1978) X-ray analysis of thyroid hormone binding to prealbumin. Biochem Soc. Trans. 6(6): 1114-1118.
Bloom, M.S., J.E. Vena, J.R. Olson and P.J. Kostyniak. (2009) Assessment of polychlorinated biphenyl congeners, thyroid stimulating hormone, and free thyroxine among New York state anglers. Int. J. Hyg. Environ. Health 212(6): 599-611.
Branchi, I., E. Alleva and L.G. Costa. (2002) Effects of perinatal exposure to a polybrominated diphenyl ether (PBDE 99) on mouse neurobehavioural development. Neurotoxicology 23(3): 375-384.
Brouwer, a, & van den Berg, K. J. (1986). Binding of a metabolite of 3,4,3’,4'-tetrachlorobiphenyl to transthyretin reduces serum vitamin A transport by inhibiting the formation of the protein complex carrying both retinol and thyroxin. Toxicology and Applied Pharmacology, 85(3), 301–312.
Calvo, R.M., E. Jauniaux, B. Gulbis, M. Asuncion, C. Gervy, B. Contempre and G. Morreale de Escobar. (2002) Fetal tissues are exposed to biologically relevant free thyroxine concentrations during early phases of development. J. Clin. Endocrinol. Metab. 87(4); 1768-1777.
Cao, J., L.H. Guo, B. Wan and Y. Wei. (2011) In vitro fluorescence displacement investigation of thyroxine transport disruption by bisphenol A. J. Environ Sci, (China) 23(2): 315-321.
Cao, J., Y. Lin, L.H. Guo, A.Q. Zhang, Y. Wei and Y. Yang. (2010) Structure-based investigation on the binding interaction of hydroxylated polybrominated diphenyl ethers with thyroxine transport proteins. Toxicology 277(1-3): 20-28.
Chan, S.Y., J.A. Franklyn, H.N. Pemberton, J.N. Bulmer, T.J. Visser, C.J. McCabe and M.D. Kilby. (2006) Monocarboxylate transporter 8 expression in the human placenta: the effects of severe intrauterine growth restriction. J. Endocrinol. 189(3): 465-471.
Chan, S., S. Kachilele, C.J. McCabe, L.A. Tannahill, K. Boelaert, N.J. Gittoes, T.J. Visser, J.A. Franklyn and M.D. Kilby. (2002) Early expression of thyroid hormone deiodinases and receptors in human fetal cerebral cortex. Brain Res. Dev. Brain Res. 138(2): 109-116.
Chang, S.C., J.R. Thibodeaux, M.L. Eastvold, D.J. Ehresman, J.A. Bjork, J.W. Froehlich, C. Lau, R.J. Singh, K.B. Wallace and J.L. Butenhoff. (2008) Thyroid hormone status and pituitary function in adult rats given oral doses of perfluorooctanesulfonate (PFOS). Toxicology 243(3): 330-339.
Chanoine, J.-P., Alex, S., Fang, S. L., Stone, S., Leonard, J. L., Kohrle, J., & Braverman, L. E. (1992). Role of transthyretin in the transport of thyroxine from the blood to the choroid plexus, the cerebrospinal fluid and the brain. Endocrinology, 130(2), 933–938.
Chauhan, K. R., Kodavanti, P. R. S., & McKinney, J. D. (2000). Assessing the Role of ortho-Substitution on Polychlorinated Biphenyl Binding to Transthyretin, a Thyroxine Transport Protein. Toxicology and Applied Pharmacology, 162(1), 10–21. http://doi.org/10.1006/taap.1999.8826
Cheek, A.O., K. Kow, J. Chen and J.A. McLachlan. (1999) Potential mechanisms of thyroid disruption in humans: interaction of organochlorine compounds with thyroid receptor, transthyretin, and thyroid-binding globulin. Environ. Health Perspect. 107(4): 273-278.
Chevrier, J., K.G. Harley, A. Bradman, M. Gharbi, A. Sjodin and B. Eskenazi. (2010) Polybrominated diphenyl ether (PBDE) flame retardants and thyroid hormone during pregnancy. Environ. Health Perspect. 118(10) : 1444-1449.
Chopra, I.J., P. Taing and L. Mikus. (1996) Direct determination of free triiodothyronine (T3) in undiluted serum by equilibrium dialysis/radioimmunoassay (RIA). Thyroid 6(4): 255-259.
Costa, L.G., R. de Laat, S. Tagliaferri and C. Pellacani. (2014) A mechanistic view of polybrominated diphenyl ether (PBDE) developmental neurotoxicity. 230(2): 282-294.
Dallaire, R., G. Muckle, E. Dewailly, S.W. Jacobson, J.L. Jacobson, T.M. Sandanger, C.D. Sandau and P. Ayotte. (2009a) Thyroid hormone levels of pregnant inuit women and their infants exposed to environmental contaminants. Environ. Health Perspect. 117(6): 1014-1020.
Dallaire, R., E. Dewailly, D. Pereg, S. Dery and P. Ayotte. (2009b) Thyroid function and plasma concentrations of polyhalogenated compounds in Inuit adults. Environ. Health Perspect. 117(9): 1380-1386.
Darnerud, P.O., D. Morse, E. Klasson-Wehler and A Brouwer. (1996) Binding of a 3,3', 4,4'-tetrachlorobiphenyl (CB-77) metabolite to fetal transthyretin and effects on fetal thyroid hormone levels in mice. Toxicology 106(1-3): 105-114.
De Escobar, G.M., M.J. Obregon and F.E. del Rey. (2004) Maternal thyroid hormones early in pregnancy and fetal brain development. Best Pract. Res. Clin. Endocrinol. Metab. 18(2): 225-248.
Dirinck, E., A.C. Dirtu, G. Malarvanna, A. Covaci, P.G. Jorens and L.F. Van Gall. (2016) A Preliminary Link between Hydroxylated Metabolites of Polychlorinated Biphenyls and Free Thyroxin in Humans. Int. J. Environ. Res. Public Health 13(4): 421.
Eguchi, A., K. Nomiyama, N. Minh Tue, P.T. Trang, P. Hung Viet, S. Takahashi and S. Tanabe. (2015) Residue profiles of organohalogen compounds in human serum from e-waste recycling sites in North Vietnam: Association with thyroid hormone levels. Environ. Res. 137: 440-449.
Emerson, C.H., J.H. Cohen III, R.A Yung, S. Alex and S.L. Fang. (1990) Gender-related differences of serum thyroxine-binding proteins in the rat. Acta Endocrinol. (Copenh) 123(1): 72-78.
Erratico, C.A., A. Steitz and S.M. Bandiera. (2013) Biotransformation of 2,2',4,4'-tetrabromodiphenyl ether (BDE-47) by human liver microsomes: identification of cytochrome P450 2B6 as the major enzyme involved. Chem. Res. Toxicol. 26(5): 721-731.
Erratico, C.A., S.C. Moffatt and S.M. Bandiera. (2011) Comparative oxidative metabolism of BDE-47 and BDE-99 by rat hepatic microsomes. Toxicol. Sci. 123(1): 37-47.
Eskenazi, B., J. Chevrier, S.A. Rauch, K. Kogul, K.G. Harley, C. Johnson, C. Trujillo, A. Sjodin and A. Bradman. (2013) In utero and childhood polybrominated diphenyl ether (PBDE) exposures and neurodevelopment in the CHAMACOS study. 121(2) : 257-262.
Feo, M.L., M.S. Gross, B.P. McGarrigle, E. Eljarrat, D. Barcelo, D.S. Aga and J.R. Olson. (2013) Biotransformation of BDE-47 to potentially toxic metabolites is predominantly mediated by human CYP2B6. Environ. Health Persepct. 121(4): 440-446.
Ferguson, R.N., H. Edelhoch, H.A. Saroff, J. Robbins and H.J. Cahnmann (1975) Negative cooperativity in the binding of thyroxine to human serum prealbumin. Preparation of tritium-labeled 8-anilino-1-naphthalenesulfonic acid. Biochemistry 14(2): 282-289.
Friesema EC, Jansen J, Jachtenberg JW, Visser WE, Kester MH, Visser TJ 2008 Effective cellular uptake and efflux of thyroid hormone by human monocarboxylate transporter 10. Molecular endocrinology (Baltimore, Md 22:1357-1369
Friesema EC, Kuiper GG, Jansen J, Visser TJ, Kester MH 2006 Thyroid hormone transport by the human monocarboxylate transporter 8 and its rate-limiting role in intracellular metabolism. Molecular endocrinology (Baltimore, Md 20:2761-2772
Friesma, E.C., J. Jansen and T.J. Visser. (2005) Thyroid hormone transporters. Biochem. Soc. Trans. 33(part 1): 228-232.
Friesema EC, Ganguly S, Abdalla A, Manning Fox JE, Halestrap AP, Visser TJ 2003 Identification of monocarboxylate transporter 8 as a specific thyroid hormone transporter. J Biol Chem 278:40128-40135
Grimm, F. a., Lehmler, H. J., He, X., Robertson, L. W., & Duffel, M. W. (2013). Sulfated metabolites of polychlorinated biphenyls are high-affinity ligands for the thyroid hormone transport protein transthyretin. Environmental Health Perspectives, 121(6), 657–662.
Gutshall, D.M., G.D. Pilcher and A.E. Langley. (1989) Mechanism of the serum thyroid hormone lowering effect of perfluoro-n-decanoic acid (PFDA) in rats. J. Toxicol. Environ. Health 28(1): 53-65.
Hagenbuch, B. (2007) Cellular entry of thyroid hormones by organic anion transporting polypeptides. Best Pract. Res. Clin. Endocrinol. Metab. 21(2): 209-221.
Hagenbuch B, Meier PJ 2004 Organic anion transporting polypeptides of the OATP/ SLC21 family: phylogenetic classification as OATP/ SLCO superfamily, new nomenclature and molecular/functional properties. Pflugers Arch 447:653-665
Hagmar, L., L. Rylander, E. Dyremark, E. Klasson-Wehler and E.M. Erfurth. (2001a). Plasma concentrations of persistent organochlorines in relation to thyrotropin and thyroid hormone levels in women. Int. Arch. Occup. Environ. Health 74(3): 184-188.
Hagmar, L., J. Bjork, A. Sjodin, A. Bergman and E.M. Erfurth. (2001b) Plasma levels of persistent organohalogens and hormone levels in adult male humans. Arch. Environ. Health 56(2): 138-143.
Hallgren, S., T. Sinjari, H. Hakansson and P.O. Darnerud. (2001) Effects of polybrominated diphenyl ethers (PBDEs) and polychlorinated biphenyls (PCBs) on thyroid hormone and vitamin A levels in rats and mice. 75(4): 200-208.
Hallgren, S. and P.O. Darnerud. (2002) Polybrominated diphenyl ethers (PBDEs), polychlorinated biphenyls (PCBs) and chlorinated paraffins (CPs) in rats-testing interactions and mechanisms for thyroid hormone effects. Toxicology 177(203): 227-243.
Hamers, T., J.H. Kamstra, E. Sonneveld, A.J. Murk, M.H. Kester, P.L. Andersson, J. Legler and A. Brouwer. (2006) In vitro profiling of the endocrine-disrupting potency of brominated flame retardants. Toxicol. Sci. 92(1): 157-173.
Hamers, T., Kamstra, E. Sonneveld, A.J. Murk, T.J. Visser, M.J. Van Velzen, A. Brouwer and A. Bergman. (2008) Biotransformation of brominated flame retardants into potentially endocrine-disrupting metabolites, with special attention to 2,2',4,4'-tetrabromodiphenyl ether (BDE-47). Mol. Nutr. Food Res. 52(2): 284-298.
Harley, K.G., A.R. Marks, J. Chevrier, A. Bradman, A. Sjodin and B. Eskenazi. (2010) PBDE concentrations in women's serum and fecundability. Environ. Health Perspect. 118(5): 699-704.
Henneman, G., R. Docter, E.C. Friesma, M. de Jong, E.P. Krenning and T.J. Visser. (2001) Plasma membrane transport of thyroid hormones and its role in thyroid hormone metabolism and bioavailability. Endocr. Rev. 22(4): 451-476.
Heuer, H. (2007) The importance of thyroid hormone transporters for brain development and function. Best Pract. Res. Clin. Endocrinol. Metab. 21(2): 265-276.
Hood, A. and C.D. Klaassen. (2000a) Differential effects of microsomal enzyme inducers on in vitro thyroxine (T(4)) and triiodothyronine (T(3)) glucuronidation. Toxicol. Sci. 55(1): 78-84.
Hood, A. and C.D. Klaassen. (2000b) Effects of microsomal enzyme inducers on outer-ring deiodinase activity toward thyroid hormones in various rat tissues. Toxicol. Appl. Pharmacol. 163(3): 240-248.
Hovander, L., M. Athanasiadou, L. Asplund, S. Jensen and E.K. Wehler. (2000). Extraction and cleanup methods for analysis of phenolic and neutral organohalogens in plasma. 24(8): 696-703.
Hume, R., J. Simpson, C. Delahunty, H. van Toor, S.Y. Wu, F.L. Williams, T.J. Visser et al. (2004) Human fetal and cord serum thyroid hormones: developmental trends and interrelationships. J. Clin. Endocrinol. Metab. 89(8): 4097-4103.
Inoue, K., F. Okada, R. Ito, S. Kato, S. Sasaki, S. Nakajima, A. Uno, Y. Saijo, F. Sata, Y. Yoshimura, R. Kishi and H. Nakazawa. (2004) Perfluorooctane sulfonate (PFOS) and related perfluorinated compounds in human maternal and cord blood samples: assessment of PFOS exposure in a susceptible population during pregnancy. Environ. Health Perspect. 112(11): 1204-1207.
Kato, Y., K. Haraguchi, M. Onishi, S. Ikushiro, T. Endo, C. Ohta, N. Koga, S Yamada and M. Degawa. (2014) 3,3',4,4'-Tetrachlorobiphenyl-mediated decrease of serum thyroxine level in C57BL/6 and DBA/2 mice occurs mainly through enhanced accumulation of thyroxine in the liver. Biol. Pharm. Bull. 37(3) 504-509.
Kato, Y., M. Onishi, K. Haraguchi, S. Ikushiro, C. Ohta, N. Koga, T. Endo, S. Yamada and M. Degawa. (2013) A possible mechanism for 2,3',4,4',5'-pentachlorobiphenyl-mediated decrease in serum thyroxine level in mice. Biol. Pharm. Bull. 36(10): 1594-1601.
Kato, Y., S. Tamaki, K. Haraguchi, S. Ikushiro, M. Sekimoto, C. Ohta, T. Endo, N. Koga, S. Yamada and M. Degawa. (2012) Comparative study on 2,2',4,5,5'-pentachlorobiphenyl-mediated decrease in serum thyroxine level between C57BL/6 and its transthyretin-deficient mice. Toxicol. Appl. Pharmacol. 263(3): 323-329.
Kato, Y., M. Onishi, K. Haraguchi, S. Ikushiro, C. Ohta, N. Koga, T. Endo, S. Yamada and M. Degawa. (2011) A possible mechanism for 2,2',4,4',5,5'-hexachlorobiphenyl-mediated decrease in serum thyroxine level in mice. Toxicol. Appl. Pharmacol. 254(1): 48-55.
Kato, Y., K. Haraguchi, M. Kubota, Y. Seto, S. Ikushiro, T. Sakaki, N. Koga, S. Yamada and M. Degawa. (2009) 4-Hydroxy-2,2',3,4',5,5',6-heptachlorobiphenyl-mediated decrease in serum thyroxine level in mice occurs through increase in accumulation of thyroxine in the liver. Drug Metab. Dispos. 37(10): 2095-2102.
Kato, Y., S. Ikushiro, R. Takiguchi, K. Haraguchi, N. Koga, S. Uchida, T. Sakaki, S. Yamada, J. Kanno and M. Degawa. (2007) A novel mechanism for polychlorinated biphenyl-induced decrease in serum thyroxine level in rats. Drug Metab. Dispos. 35(10) : 1949-1955.
Kato, Y., S. Ikushiro, K. Haraguchi, T. Yamazaki, Y. Ito, H. Suzuki, R. Kimura, S. Yamada, T. Inoue and M. Degawa. (2004) A possible mechanism for decrease in serum thyroxine level by polychlorinated biphenyls in Wistar and Gunn rats. Toxicol. Sci. 81(2): 309-315.
Kato, Y., K. Haraguchi, T. Yamazuki, Y. Ito, S. Miyajima, K. Nemoto, N. Koga, R. Kimura and M. Degawa. (2003) Effects of polychlorinated biphenyls, kanechlor-500, on serum thyroid hormone levels in rats and mice. Toxicol. Sci. 72(2): 235-241.
Kim, S.Y., E.S. Choi, H.J. Lee, C. Moon and E. Kim. (2015) Transthyretin as a new transporter of nanoparticles for receptor-mediated transcytosis in rat brain microvessels. Colloids Surf B Biointerfaces 136: 989-996.
Kim do K, Kanai Y, Matsuo H, Kim JY, Chairoungdua A, Kobayashi Y, Enomoto A, Cha SH, Goya T, Endou H 2002 The human T-type amino acid transporter-1: characterization, gene organization, and chromosomal location. Genomics 79:95-103
Kohrle, J., S.L. Fang, Y. Yang, K. Irmscher, R.D. Hesch, S. Pino, S. Alex, and L.E. Braverman. (1989). Rapid effects of the flavonoid EMD 21388 on serum thyroid hormone binding and thyrotropin regulation in the rat. Endocrinoloy 125: 532-537
Koopman-Essenboom, C., D.C. Morse, N. Weisglas-Kuperus, I.J. Lutkeschipholt, C.G. Van der Paauw, L.G. Tuinstra, A. Brouwer and P.J. Sauer. (1994) Effects of dioxins and polychlorinated biphenyls on thyroid hormone status of pregnant women and their infants. Pediatr. Res. 36(4): 468-473.
Lans, M. C., Klasson-Wehler, E., Willemsen, M., Meussen, E., Safe, S., & Brouwer, A. (1993). STRUCTURE-DEPENDENT, COMPETITIVE INTERACTION OF HYDROXY-POLYCHLOROBIPHENYLS, -DIBENZO-p-DIOXINS AND -DIBENZOFURANS WITH HUMAN TRANSTHYRETIN. Chemico-Biological Interactions, 88, 7–21.
Lans, M. C., Spiertz, C., Brouwer, a, & Koeman, J. H. (1994). Different competition of thyroxine binding to transthyretin and thyroxine-binding globulin by hydroxy-PCBs, PCDDs and PCDFs. European Journal of Pharmacology, 270(2-3), 129–136. http://doi.org/10.1016/0926-6917(94)90054-X
Larsson, M., Pettersson, T., & Carlström, a. (1985). Thyroid hormone binding in serum of 15 vertebrate species: isolation of thyroxine-binding globulin and prealbumin analogs. General and Comparative Endocrinology, 58(3), 360–375.
Loubiere, L.S., E. Vasilopoulou, J.N. Bulmer, P.M. Taylor, B. Stieger, F. Verrey, C.J. McCabe, J.A. Franklyn, M.D. Kilby and S.Y. Chan. (2010) Expression of thyroid hormone transporters in the human placenta and changes associated with intrauterine growth restriction. Placenta 31(4): 295-304.
Lueprasitsakul, W., Alex, S., Fang, S. L., Pino, S., Irmscher, K., Köhrle, J., & Braverman, L. E. (1990). Flavonoid administration immediately displaces thyroxine (T4) from serum transthyretin, increases serum free T4, and decreases serum thyrotropin in the rat. Endocrinology 126 (6)
Lupton, S.J., P. McGarrigle, J.R. Olson, T.D. Wood and D.S. Aga. (2010) Analysis of hydroxylated polybrominated diphenyl ether metabolites by liquid chromatography/atmospheric pressure chemical ionization tandem mass spectrometry. Rapid Commun. Mass. Spectrom. 24(15): 2227-2235.
Lupton, S.J., B.P. McGarrigle, J.R. Olson, T.D. Wood and D.S. Aga. (2009) Analysis of hydroxylated polybrominated diphenyl ether metabolites by liquid chromatography/atmospheric pressure chemical ionization tandem mass spectrometry. 22(11): 1802-1809.
Malmberg, T., M. Athanasiadou, G. Marsh, I. Brandt and A. Bergman. (2005) Identification of hydroxylated polybrominated diphenyl ether metabolites in blood plasma from polybrominated diphenyl ether exposed rats. 39(14): 5342-5348.
Marchesini, G.R., E. Meulenberg, W. Haasnoot, M. Mizuguchi and H. Irth. (2006) Biosensor recognition of thyroid-disrupting chemicals using transport proteins. Anal. Chem. 78(4): 1107-1114.
Marchesini, G.R., A. Meimaridou, W. Haasnoot, E. Meulenberg, F. Albertus, M. Mizuguchi, M. Takeuchi, H. Irth and A.J. Murk. (2008) iosensor discovery of thyroxine transport disrupting chemicals. Toxicol. Appl. Pharmacol. 232(1): 150-160.
Martin, L.A., D.T. Wilson, K.R> Reuhl, M.A. Gallo and C.D. Klaassen. (2012) Polychlorinated biphenyl congeners that increase the glucuronidation and biliary excretion of thyroxine are distinct from the congeners that enhance the serum disappearance of thyroxine. Drug Metab. Dispos. 40(3): 588-595.
Martin, L. and C.D. Klaassen. (2010) Differential effects of polychlorinated biphenyl congeners on serum thyroid hormone levels in rats. Toxicol. Sci. 117(1): 36-44.
Meerts, I.A., Y. Assink, P.H. Cenjin, J.H. Van Den Berg, B.M. Weijers, A. Bergman, J.H. Koeman and A. Brouwer. (2002) Placental transfer of a hydroxylated polychlorinated biphenyl and effects on fetal and maternal thyroid hormone homeostasis in the rat. Toxicol. Sci. 68(2): 361-371.
Meerts, I.A., J.J. van Zanden, E.A. Lujiks, I. van Leeuwen-Bol, G. Marsh, E. Jakobsson, A. Bergman and A. Brouwer. (2000) Potent competitive interactions of some brominated flame retardants and related compounds with human transthyretin in vitro. Toxicol. Sci. 56(1): 95-104.
Mendel, C. M. (1989). Modeling thyroxine transport to liver : rejection of the “enhanced dissociation” hypothesis as applied to thyroxine. Am J Physiol, 257(Endocrinol Metab 20), E764–E771.
Mendel, C. M., Cavalieri, R. R., & Kohrle, J. (1992). Thyroxine (T4) transport and distribution in rats treated with EMD 21388, a synthetic flavonoid that displaces T4 from transthyretin. Endocrinology, 130(3), 1525–1532.
Midgley, J. E. (2001) Direct and indirect free thyroxine assay methods: theory and practice. Clin. Chem. 47(8): 1353-1363.
Miksys, S. and R.F. Tyndale. (2004) The unique regulation of brain cytochrome P450 2 (CYP2) family enzymes by drugs and genetics. Drug Metab. Rev. 36(2): 313-333.
Montano, M., E. Coccco, C. Guignard, G. Marsh, L. Hoffmann, A. Bergman, A.C. Gutleb and A.J. Murk. (2012) New approaches to assess the transthyretin binding capacity of bioactivated thyroid hormone disruptors. Toxicol. Sci. 130(1): 94-105.
Morse, D.C., E.K. Wehler, W. Wesseling, J.H. Koeman and A. Brouwer. (1996) Alterations in rat brain thyroid hormone status following pre- and postnatal exposure to polychlorinated biphenyls (Aroclor 1254). Toxicol. Appl. Pharmacol. 136(2): 269-279.
Morse, D.C., D. Groen, M. Veerman, C.J. van Amerongen, H.B. Koeter, A.E. Smits van Proojie, T.J. Visser, J.H. Koeman and A. Brouwer. (1993) Interference of polychlorinated biphenyls in hepatic and brain thyroid hormone metabolism in fetal and neonatal rats. Toxicol. Appl. Pharmacol. 122(1) :27-33.
Munro, S.L., C.F. Lim, J.G. Hall, J.W. Barlow, D.J. Craik, D.J. Topliss and J.R. Stockigt (1989) Drug competition for thyroxine binding to transthyretin (prealbumin): comparison with effects on thyroxine-binding globulin. J. Clin. Endocrinol. Metab. 68(6): 1141-1147,
Nishimura M, Naito S 2008 Tissue-specific mRNA expression profiles of human solute carrier transporter superfamilies. Drug Metab Pharmacokinet 23:22-44
Pedraza, P., Calvo, R., Obregón, M. J., Asuncion, M., Escobar Del Rey, F., & Morreale De Escobar, G. (1996). Displacement of T4 from transthyretin by the synthetic flavonoid EMD 21388 results in increased production of T3 from T4 in rat dams and fetuses. Endocrinology, 137(11), 4902–4914. http://doi.org/10.1210/en.137.11.4902
Purkey, H.E., M.I. Dorrell and J.W. Kelly. (2001) Evaluating the binding selectivity of transthyretin amyloid fibril inhibitors in blood plasma. Proc. Natl. Acad. Sci. USA 98(10): 5566-5571.
Refetoff, S., N.I. Robin and V.S. Fang. (1970) Parameters of thyroid function in serum of 16 selected vertebrate species: a study of PBI, serum T4, free T4, and the pattern of T4 and T3 binding to serum proteins. Endocrinology 86(4): 793-805.
Refetoff, S. (2015) Thyroid Hormone Serum Transport Proteins. In: De Groot LJ, Chrousos G, Dungan K, Feingold KR, Grossman A, Hershman JM, Koch C, Korbonits M, McLachlan R, New M, Purnell J, Rebar R, Singer F, Vinik A, editors. Endotext [Internet]. South Dartmouth (MA): MDText.com, Inc.; 2000.
Ren, X.M., L.H. Guo, Y. Gao, B.T. Zhang and B. Wan. (2013) Hydroxylated polybrominated diphenyl ethers exhibit different activities on thyroid hormone receptors depending on their degree of bromination. Toxicol. Appl. Pharamacol. 268(3): 256-263.
Ren, X. M., & Guo, L. H. (2012). Assessment of the binding of hydroxylated polybrominated diphenyl ethers to thyroid hormone transport proteins using a site-specific fluorescence probe. Environmental Science and Technology, 46(8), 4633–4640. http://doi.org/10.1021/es2046074
Rerat, C. and H.G. Schwick (1967) [Crystallographic data of blood plasma prealbumin]. [Article in French] Acta Crystallogr. 22(3): 441-442.
Richardson, S. J. (2007). Cell and molecular biology of transthyretin and thyroid hormones. International Review of Cytology, 258(January), 137–93. http://doi.org/10.1016/S0074-7696(07)58003-4
Richardson, S. J., Wijayagunaratne, R. C., D’Souza, D. G., Darras, V. M., & Van Herck, S. L. J. (2015). Transport of thyroid hormones via the choroid plexus into the brain: the roles of transthyretin and thyroid hormone transmembrane transporters. Frontiers in Neuroscience, 9(March), 1–8.
Rickenbacher, U., McKinney, J. D., Oatley, S. J., & Blake, C. C. (1986). Structurally specific binding of halogenated biphenyls to thyroxine transport protein. Journal of Medicinal Chemistry, 29(5), 641–648.
Ritchie, J.W. and P.M. Taylor. (2001) Role of the System L permease LAT1 in amino acid and iodothyronine transport in placenta. Biochem. J. 356(Part 3); 719-725.
Riu, A., J.P. Cravedi, L. Debrauwer, A. Garcia, C. Canlet, I. Jouanin and D. Zalko. (2008) Environ. Int. 34(3): 318-329.
Roberts LM, Woodford K, Zhou M, Black DS, Haggerty JE, Tate EH, Grindstaff KK, Mengesha W, Raman C, Zerangue N 2008 Expression of the thyroid hormone transporters MCT8 (SLC16A2) and OATP14 (SLCO1C1) at the blood-brain barrier. Endocrinology 149:6251-6261
Rotroff, D.M., B.A. Wetmore, D.J. Dix, S.S. Ferguson, H.J. Clewell, K.A. Houck, E.L. Lecluyse, M.E. Anersen, R.S. Judson, C.M. Smith, M.A. Sochaski, R.J. Kavlock, F. Boellmann, M.T. Martin, D.M. Reif, J.F. Wambaugh and R.S. Thomas. (2010) Incorporating human dosimetry and exposure into high-throughput in vitro toxicity screening. 117(2): 348-358.
Sato, K., J. Sugawara, T. Sato, H. Mizutamari, T. Suzuki, A. Ito, T. Mikkaichi, T. Onogawa, M. Tanemoto, M. Unno, T. Abe and K. Okamura. (2003) Expression of organic anion transporting polypeptide E (OATP-E) in human placenta. Placenta 24(2-3): 144-148.
Schreiber, G. (2002). The evolutionary and integrative roles of transthyrein in thyroid hormone homeostasis. Journal of Endocrinology, 175(1), 61–73. http://doi.org/10.1677/joe.0.1750061
Schroder van der Elst, J.P., D. van der Heide, H. Rokos, G. Morreale de Escobar and J. Kohrlre. (1998) Synthetic flavonoids cross the placenta in the rat and are found in fetal brain. Am. J. Physiol. 274(2 Psrt 1): E253-E256.
Schroder van der Elst, J.P., D. van der Heide, H. Rokos, J. Kohrle and G. Morreale de Escobar. (1997) Different tissue distribution, elimination, and kinetics of thyroxine and its conformational analog, the synthetic flavonoid EMD 49209 in the rat. Endocrinology 138(1): 79-84.
Schuur, A.G., F.M. Boekhorst, A. Brouwer and T.J. Visser. (1997) Extrathyroidal effects of 2,3,7,8-tetrachlorodibenzo-p-dioxin on thyroid hormone turnover in male Sprague-Dawley rats. Endocrinology 138(9): 3727-3734.
Sinjari, T. and P.O. Darnerud. (1998) Hydroxylated polychlorinated biphenyls: placental transfer and effects on thyroxine in the foetal mouse. Xenobiotica 28(1): 21-30.
Sparkes, R.S., H. Sasaki, T. Mohandas, K. Yoshioka, I. Kilsak, Y. Sasaki, C. Heinzmann and M.I. Simon. (1987) Assignment of the prealbumin (PALB) gene (familial amyloidotic polyneuropathy) to human chromosome region 18q11.2-q12.1. Hum. Genet. 75(2): 151-154.
Stapleton, H.M., S.M. Kelly, R. Pei, R.J. Letcher and C. Gunsch. (2009) Metabolism of polybrominated diphenyl ethers (PBDEs) by human hepatocytes in vitro. Environ. Health Perspect. 117(2): 197-202.
Tohyama K, Kusuhara H, Sugiyama Y 2004 Involvement of multispecific organic anion transporter, Oatp14 (Slc21a14), in the transport of thyroxine across the blood-brain barrier. Endocrinology
Ucan-Marin, F., A. Arukwe, A.S. Mortensen, G.W. Gabrielsen and R.J. Letcher. (2010) Recombinant albumin and transthyretin transport proteins from two gull species and human: chlorinated and brominated contaminant binding and thyroid hormones. Environ. Sci. Technol. 44(1): 497-504.
Van Birgelen, A.P., E.A. Smit, I.M. Kampen, C.N. Groeneveld, K.M. Case, J. Van der Kolk, H. Poiger, M. Van den Berg, J.H. Koeman and A. Brouwer. (1995) Subchronic effects of 2,3,7,8-TCDD or PCBs on thyroid hormone metabolism: use in risk assessment. Eur. J. Pharmacol. 293(1) : 77-85.
Van den Berg, K. J. (1990). Interaction of chlorinated phenols with thyroxine binding sites of human transthyretin, albumin and thyroid binding globulin. Chemico-Biological Interactions, 76(1), 63–75.
Van den Berg, K. J., Van Raaij, J. a G. M., Bragt, P. C., & Notten, W. R. F. (1991). Interactions of halogenated industrial chemicals with transthyretin and effects on thyroid hormone levels in vivo. Archives of Toxicology, 65(1), 15–19.
Viberg, H., A. Fredriksson and P. Eriksson. (2002) Neonatal exposure to the brominated flame retardant 2,2',4,4',5-pentabromodiphenyl ether causes altered susceptibility in the cholinergic transmitter system in the adult mouse. Toxicol. Sci. 67(1): 104-107.
Viollon-Abadie, C., D. Lassere, E. Debruyne, L. Nicod, N. Carmichael and L. Richert. (1999) Phenobarbital, beta-naphthoflavone, clofibrate, and pregnenolone-16alpha-carbonitrile do not affect hepatic thyroid hormone UDP-glucuronosyl transferase activity, and thyroid gland function in mice. Toxicol. Appl. Pharmacol. 155(1) 1-12.
Visser, T.J. and R.P. Peeters. (2012) Metabolism of thyroid hormone. In: De Groot LJ, Chrousos G, Dungan K, Feingold KR, Grossman A, Hershman JM, Koch C, Korbonits M, McLachlan R, New M, Purnell J, Rebar R, Singer F, Vinik A, editors. Endotext [Internet]. South Dartmouth (MA): MDText.com, Inc.; 2000-.
Visser, T. J. (2010). Cellular Uptake of Thyroid Hormones. In: De Groot LJ, Chrousos G, Dungan K, Feingold KR, Grossman A, Hershman JM, Koch C, Korbonits M, McLachlan R, New M, Purnell J, Rebar R, Singer F, Vinik A, editors. Endotext [Internet]. South Dartmouth (MA): MDText.com, Inc.; 2000-.
Visser, T.J. (1996) Role of sulfate in thyroid hormone sulfation. Eur. J. Endocrinol. 134(1): 12-14.
Visser, T.J., E. Kaptein, J.A. van Raaij, C.T. Joe, T. Ebner and B. Burchell. (1993)
Multiple UDP-glucuronyltransferases for the glucuronidation of thyroid hormone with preference for 3,3',5'-triiodothyronine (reverse T3). FEBS Lett. 315(1): 65-68.
Weiss, J.M., P.L. Andersson, M.H. Lamoree, P.E. Leonards, S.P. van Leeuwen and T. Hamers. (2009) Competitive binding of poly- and perfluorinated compounds to the thyroid hormone transport protein transthyretin. Toxicol. Sci. 109(2): 206-216.
Weiss, J. M., Andersson, P. L., Zhang, J., Simon, E., Leonards, P. E. G., Hamers, T., & Lamoree, M. H. (2015). Tracing thyroid hormone-disrupting compounds: database compilation and structure-activity evaluation for an effect-directed analysis of sediment. Analytical and Bioanalytical Chemistry, 5625–5634. http://doi.org/10.1007/s00216-015-8736-9
Yamauchi, K., A. Ishihara, H. Fukazawa and Y. Terao. (2003) Competitive interactions of chlorinated phenol compounds with 3,3',5-triiodothyronine binding to transthyretin: detection of possible thyroid-disrupting chemicals in environmental waste water. Toxicol. Appl. Pharmacol. 187(2): 110-117.
Yen, P. M. (2001). Physiological and molecular basis of thyroid hormone action. Physiological Reviews, 81(3), 1097–1142.
Zhang, J., J.H. Kamstra, M. Ghorbanzadeh, J.M. Weiss, T. Hamers and P.L. Andersson. (2015) In Silico Approach To Identify Potential Thyroid Hormone Disruptors among Currently Known Dust Contaminants and Their Metabolites. Environ. Sci. Technol. 49(16): 10099-10107.
Zoeller, R. T., Tan, S. W., & Tyl, R. W. (2007). General background on the hypothalamic-pituitary-thyroid (HPT) axis. Critical Reviews in Toxicology, 37(1-2), 11–53.
Zoeller, R.T. and J. Rovet. (2004) Timing of thyroid hormone action in the developing brain: clinical observations and experimental findings. J. Neuroendocrinol. 16(10): 809-818.